Organism: Homo sapiens

Regulation collected from pathway and interaction resources:
- KMT2A (Histone-lysine N-methyltransferase 2A) activates [this gene product] [SPIKE; PMID 15941828]
- PTPN11 (Tyrosine-protein phosphatase non-receptor type 11) activates [this gene product] [SIGNOR; PMID 19022774]
- PTPN6 (Tyrosine-protein phosphatase non-receptor type 6) acts on [this gene product] [DEPOD, HPRD, HPRD-phos; PMID 12145285]
- [this gene product] ([this gene product]) induces transcription of [this gene product] [ExTRI, HTRI, HTRIdb, DoRothEA confidence D; PMID 11746833, 11747087, 15236964, 16424022, 16580301, 18653720, 21471217]
- VDR (Vitamin D3 receptor) induces transcription of [this gene product] [ExTRI, HOCOMOCO, PAZAR, TRRUST, DoRothEA confidence A; PMID 15905361, 9528762]
- CREBBP (Histone lysine acetyltransferase CREBBP) induces transcription of [this gene product] [TRRUST; PMID 16849538]
- ESR1 (Estrogen receptor) induces transcription of [this gene product] [DoRothEA-A, HTRI, HTRIdb, RegNetwork, TRED, DoRothEA confidence A; PMID 17311863]
- ESR2 (Estrogen receptor beta) induces transcription of [this gene product] [HTRI, HTRIdb, DoRothEA confidence D; PMID 17311863]
- EZH2 (Histone-lysine N-methyltransferase EZH2) represses transcription of [this gene product] [ExTRI, SIGNOR; PMID 20565746]
- FLI1 (Friend leukemia integration 1 transcription factor) represses transcription of [this gene product] [ExTRI, SIGNOR; PMID 17688409]
- GATA1 (Erythroid transcription factor) represses transcription of [this gene product] [ExTRI, NTNU.Curated, SIGNOR; PMID 17688409]
- GZF1 (GDNF-inducible zinc finger protein 1) represses transcription of [this gene product] [ExTRI, GEREDB, GOA, TRRUST, DoRothEA confidence D; PMID 16049025]
- HOXA11 (Homeobox protein Hox-A11) represses transcription of [this gene product] [ARACNe-GTEx, DoRothEA-A, ExTRI, HTRI, HTRIdb, JASPAR, SIGNOR, TRRUST, DoRothEA confidence A; PMID 17688409]
- KDM6A (Lysine-specific demethylase 6A) induces transcription of [this gene product] [SIGNOR; PMID 24561908]
- PHF1 (PHD finger protein 1) represses transcription of [this gene product] [SIGNOR; PMID 20565746]
- SETBP1 (SET-binding protein) induces transcription of [this gene product] [SIGNOR; PMID 22566606]
- WT1 (Wilms tumor protein) induces transcription of [this gene product] [TRRUST, DoRothEA confidence D; PMID 23888944]
- Transcription factors without a cited paper, each regulates transcription of [this gene product]: KMT2A [TFe, DoRothEA confidence A]
- hsa-miR-135a targets the mRNA of [this gene product] [miRTarBase; PMID 22439757, 24607788]
- hsa-miR-142-3p targets the mRNA of [this gene product] [miRTarBase; PMID 24057258, 33116855]
- hsa-miR-27a targets the mRNA of [this gene product] [miRTarBase; PMID 23246964, 34248630]
- hsa-miR-128a targets the mRNA of [this gene product] [miRTarBase; PMID 33116855]
- hsa-miR-130a targets the mRNA of [this gene product] [miRTarBase; PMID 20981674]
- hsa-miR-135a-3p targets the mRNA of [this gene product] [miRTarBase; PMID 33987360]
- hsa-miR-135b-3p targets the mRNA of [this gene product] [miRTarBase; PMID 33657670]
- hsa-miR-192-5p targets the mRNA of [this gene product] [miRTarBase; PMID 19074876]
- hsa-miR-204-5p targets the mRNA of [this gene product] [miR2Disease, miRTarBase; PMID 18308931]
- hsa-miR-494-3p targets the mRNA of [this gene product] [miRTarBase; PMID 25500095]
- hsa-miR-544 targets the mRNA of [this gene product] [miRTarBase; PMID 27165435]
- Dephosphorylation at Tyr343 by PTPN6 [DEPOD; PMID 12145285]
- Dephosphorylation at Tyr360 by PTPN6 [DEPOD, HPRD; PMID 12145285]
- Binding partners, no direction known: PBX1 [HPRD, InnateDB; PMID 12145285, 14512427]

Intercellular roles and location: intracellular

Target: HOXA10
Identifier: P31260
Protein name: Homeobox protein Hox-A10